Pathway figure: Strategies to overcome NK resistance in solid tumors
Paper: Overcoming Resistance to Natural Killer Cell Based Immunotherapies for Solid Tumors. Gaurav Nayyar, et al. Front Oncol. 2019;9:51. PMC6378304, F5
Text mining of the figure suggests these Homo sapiens genes: MICA, MICB, CCL5, CXCL10, CXCL8, CXCL1, EGFR, CXCR2, CXCR3, TIGIT

Caption: Strategies to overcome NK resistance in solid tumors. To enhance targeting specificity, NK cells have been engineered to express CAR such as anti-HER2 CAR, anti-EGFR CAR, anti-GD2 CAR et al. to target a specific antigen on tumor cell surface. NK cells can be activated by cytokines and cytokine fusion proteins such as IL-2, IL-15, IL-12, IL-18, IL-21, ALT-803 (an IL-15 superagonist), NKTR-255 (a polymer-engineered IL-15 molecule), anti-GD2-IL2, and anti-GD2-RLI fusions et al. Bispecific antibodies are novel molecules where two antigens can be targeted at the same time by combining the specificities of two antibodies. Bispecific antibodies can enhance NK cells targeting and killing. Preventing CD16 shedding and expressing high affinity CD16 on NK cells combined with novel engineered humanized antibodies will enhance NK mediated ADCC. The inhibitory roles of checkpoint proteins PD-1, TIGIT, IL-1R8, and KIR on NK cells are well documented. Blocking PD-1, TIGIT, and KIR with specific antibodies or knocking down IL-1R8 in NK cells unleash human NK-cell effector function. The membrane-bound ligands such as MICA/B binding to NKG2D play an important role in NK cell activation and tumor immune surveillance. Therapeutic strategies have focused on enhancing NKG2D expression and signaling on NK cells and enhancing the level of membrane-bound NKG2D ligand on tumor cells; and eliminating soluble NKG2D ligands. To enhance NK homing and tumor infiltration, NK cells can be enhanced to express chemokine receptors such as CXCR3, CXCR2 to be attracted to tumor cells that secret CXCL10, CXCL1, CXCL8, or CCL5. TGF-β plays an immunosuppressive effect of on NK cells. The approaches to block TGF-β and inhibit TGF-β pathway including TGF-β neutralizing antibody, TGF-β receptor I kinase inhibitors, SMAD3-Silenced (Smad3knd) NK Cells, NK cells engineered with a dominant negative receptor II for TGF-β (DNRII), NK cells engineered to express a chimeric receptor with TGF-β type II receptor extracellular and transmembrane domains and the intracellular domain of NK cell-activating receptor NKG2D (RIIG2D).
